EC 3.1.3.67: phosphatidylinositol-3,4,5-trisphosphate 3-phosphatase

Other names: phosphatidylinositol-3,4,5-trisphosphate 3-phosphohydrolase
Class: Hydrolases (EC 3.-.-.-) > Acting on ester bonds (EC 3.1.-.-) > Phosphoric monoester hydrolases (EC 3.1.3.-)
Reaction catalysed:
- a 1,2-diacyl-sn-glycero-3-phospho-(1D-myo-inositol-3,4,5-trisphosphate) + H2O = a 1,2-diacyl-sn-glycero-3-phospho-(1D-myo-inositol-4,5-bisphosphate) + phosphate
Rhea reactions: a 1,2-diacyl-sn-glycero-3-phospho-(1D-myo-inositol-3,4,5-trisphosphate) + H2O = a 1,2-diacyl-sn-glycero-3-phospho-(1D-myo-inositol-4,5-bisphosphate) + phosphate (RHEA:25017)
Comments:
- Does not dephosphorylate inositol 4,5-bisphosphate.
- This enzyme still works when the 2,3-bis(acyloxy)propyl group is removed, i.e., it hydrolyzes Ins(1,3,4,5)P4 to Ins(1,4,5)P3.
Cofactors recorded on its proteins: Mg(2+) (6)

Swiss-Prot proteins (18 in 11 organisms):
- Arabidopsis thaliana (Mouse-ear cress): PTEN1 (Q9FLZ5), PTEN2A (Q9LT75), PTEN2B (Q8H106)
- Caenorhabditis elegans: daf-18 (G5EE01)
- Canis lupus familiaris (Dog) (Canis familiaris): PTEN (P60483)
- Dictyostelium discoideum (Social amoeba): cnrN (Q54JL7), pteN (Q8T9S7)
- Homo sapiens (Human): PTEN (P60484), PTPRQ (Q9UMZ3), TPTE2 (Q6XPS3)
- Macaca fascicularis (Crab-eating macaque) (Cynomolgus monkey): TPTE2 (Q4R6N0)
- Mus musculus (Mouse): Pten (O08586), Ptprq (P0C5E4)
- Rattus norvegicus (Rat): Pten (O54857), Ptprq (O88488)
- Saccharomyces cerevisiae (strain ATCC 204508 / S288c) (Baker's yeast): TEP1 (P53916)
- Schizosaccharomyces pombe (strain 972 / ATCC 24843) (Fission yeast): ptn1 (O94526)
- Xenopus laevis (African clawed frog): pten (Q9PUT6)
